Pathway figure: Sepsis-induced lung injury
Paper: Research status and advances in dexmedetomidine for sepsis-induced multiple organ dysfunction syndrome (Review). Ming-Wei Liu, et al. Int J Mol Med. 2025 Jun;55(6). PMC12045470, F3
Text mining of the figure suggests these Homo sapiens genes: TLR4, HMGB4, NLRP3, FTH1, NOX1, TNF

Caption: Mechanisms of sepsis-induced lung injury. LPS regulates oxidative stress and mitochondrial dysfunction by modulating the Nrf2/HO-1 signaling pathways; regulates lung inflammation by modulating the MAPK, TLR4 or HMGB1/NF-κB signaling pathways; regulates lung inflammation by modulating the MAPK or TLR4 or HMGB1/NF-κB signaling pathways; and regulates alveolar cell pyroptosis by modulating the NLRP3/caspase-1 signaling pathway and regulates alveolar cell ferroptosis by modulating the NF-κB/ROS/GPX4 signaling pathway. LPS, lipopolysaccharide; Nrf2, nuclear factor erythroid 2-related factor 2; HO-1, heme oxygenase 1; ROS, reactive oxygen species; MAPK, mitogen-activated protein kinase; TLR4, Toll-like receptor 4; HMGB1, high mobility group protein box-1; NLRP3, NOD-like receptor family pyrin domain containing 3; NF-κB, nuclear factor κB
